Biosynthesis of HEx-pks16 polyketide in Punctularia strigosozonata HHB-11173 SS5

Organism: Punctularia strigosozonata HHB-11173 SS5 (NCBI taxon 741275)
Biosynthetic class: PKS
Locus: JH687542.1, positions 431482-465332
Annotation: completeness unknown, quality questionable.

Compounds
HEx-pks16 polyketide

Genes, in cluster order
PUNSTDRAFT_101387 (EIN09534.1; 510 aa, - strand): cytochrome P450. predicted role: biosynthetic, additional; domains p450
PUNSTDRAFT_85939 (EIN09535.1; 547 aa, - strand): cytochrome P450. predicted role: biosynthetic, additional; domains p450
pks1 (PUNSTDRAFT_143067, EIN09536.1; 2242 aa, + strand): polyketide synthase. predicted role: biosynthetic; domain order PKS_KS(Iterative-KS) - PKS_AT - PKS_DH2 - PKS_KR
PUNSTDRAFT_51778 (EIN09537.1; 449 aa, + strand): MFS general substrate transporter. predicted role: transport
PUNSTDRAFT_51779 (EIN09538.1; 73 aa, + strand): hypothetical protein
PUNSTDRAFT_143069 (EIN09539.1; 597 aa, + strand): pyranose dehydrogenase
PUNSTDRAFT_143070 (EIN09540.1; 511 aa, + strand): cytochrome P450. predicted role: biosynthetic, additional; domains p450
PUNSTDRAFT_143071 (EIN09541.1; 368 aa, - strand): hypothetical protein
PUNSTDRAFT_51781 (EIN09542.1; 143 aa, + strand): hypothetical protein
PUNSTDRAFT_51782 (EIN09543.1; 81 aa, - strand): hypothetical protein
PUNSTDRAFT_51783 (EIN09544.1; 242 aa, + strand): hypothetical protein
PUNSTDRAFT_101403 (EIN09545.1; 388 aa, - strand): cystathionine beta-synthase. predicted role: biosynthetic, additional; domains PALP

References: PMID 29651464